Pathway: polypeptide chain elongation
Organism: Thermosipho melanesiensis (strain DSM 12029 / CIP 104789 / BI429)

Class: Protein biosynthesis

Member: Elongation factor P, gene efp (Tmel_0845), UniProt A6LLA5
  Location: Cytoplasm
  Function: Involved in peptide bond synthesis. Stimulates efficient translation and peptide-bond synthesis on native or reconstituted 70S ribosomes in vitro. Probably functions indirectly by altering the affinity of the ribosome for aminoacyl-tRNA, thus increasing their reactivity as acceptors for peptidyl transferase.
  Evidence for the pathway: by sequence model
